MNXR190549: Acetyl-CoA hydrolase

Reaction: acetyl-CoA + H2O = H(+) + acetate + CoA
Mass and charge balanced.
EC numbers: 2.3.1.226 (carboxymethylproline synthase); 2.3.1.31 (homoserine O-acetyltransferase); 2.3.3.10 (hydroxymethylglutaryl-CoA synthase); 2.3.3.13 (2-isopropylmalate synthase); 3.1.2; 3.1.2.1 (acetyl-CoA hydrolase); 3.1.2.17 ((S)-methylmalonyl-CoA hydrolase); 3.1.2.2 (palmitoyl-CoA hydrolase); 3.1.2.20 (acyl-CoA hydrolase); 3.1.2.23 (4-hydroxybenzoyl-CoA thioesterase)

The same reaction in each source database:
- BiGG ACOAH (Acetyl-CoA hydrolase): Acetyl-CoA + H2O H2O = Acetate + Coenzyme A + H+
- BiGG ACOAHim (Acetyl CoA hydrolase mitochondrial irreversible): Acetate + Coenzyme A + H+ = Acetyl-CoA + H2O H2O
- BiGG HMR_3475 (Choloyl Coenzyme A Hydrolase): Acetate + Coenzyme A + H+ = Acetyl-CoA + H2O H2O
- KEGG R00227 (acetyl-CoA hydrolase): Acetyl-CoA + H2O <=> CoA + Acetate
- MetaCyc ACETYL-COA-HYDROLASE-RXN: H2O + acetyl-CoA => H+ + acetate + coenzyme A
- Rhea 20289: acetyl-CoA + H2O = acetate + CoA + H(+)
- SABIO-RK 171: H2O + Acetyl-CoA = Coenzyme A + Acetate
- ModelSEED rxn00170 (Acetyl-CoA hydrolase; R00227; acetyl coenzyme A acylase; acetyl coenzyme A deacylase; acetyl coenzyme A hydrolase; acetyl-CoA acylase; acetyl-CoA deacylase; acetyl-CoA hydrolase; acetyl-CoA hydrolase, (irreversible); acetyl-CoA thiol esterase): H2O + Acetyl-CoA = CoA + Acetate + H+
- ModelSEED rxn30335 (acetyl-CoA hydrolase, mitochondrial (irreversible); ACOAHim; Acetyl-CoA hydrolase; acetyl coenzyme A acylase; acetyl coenzyme A deacylase; acetyl coenzyme A hydrolase; acetyl-CoA acylase; acetyl-CoA deacylase; acetyl-CoA hydrolase; acetyl-CoA hydrolase, (irreversible); acetyl-CoA thiol esterase): H2O + Acetyl-CoA = CoA + Acetate + H+
- VMH ACOAHi: Water + Acetyl-CoA => h + Coenzyme A + Acetate
- VMH HMR_3475: Acetyl-CoA + Water => h + Coenzyme A + Acetate
- VMH r0062: Water + Acetyl-CoA => h + Coenzyme A + Acetate
